Riboflavin biosynthesis in Clostridium botulinum (strain Alaska E43 / Type E3)

Class: Cofactor biosynthesis

Sub-pathway: riboflavin from 2-hydroxy-3-oxobutyl phosphate and 5-amino-6-(D-ribitylamino)uracil
Step 1 of 2: 6,7-dimethyl-8-ribityllumazine synthase, gene ribH (CLH_1249), UniProt B2V4J4, EC 2.5.1.78
  (2S)-2-hydroxy-3-oxobutyl phosphate + 5-amino-6-(D-ribitylamino)uracil = 6,7-dimethyl-8-(1-D-ribityl)lumazine + phosphate + 2 H2O + H(+) [RHEA:26152]
  Evidence for the pathway: by sequence model
